Text mining of the figure suggests these Homo sapiens genes: MAP3K1, MAPK9, MAPK12, MAPK8, MAPK14, MAP2K1, MAP2K2, MAPK13, SLC26A5, MAPK3, MAPK10, MAPK11, MAPK1

Caption: In haploid yeast cells, mating is initiated by the binding of pheromone to a G protein-coupled receptor. Gβγ (shown) then binds to the scaffold/adaptor protein Ste5. Ste5 binds to all three tiers of the MAPK cascade and promotes transmission of the mating signal via Ste20 (not shown) to Ste11 (MEKK) and thence to Ste7 (MEK). The pheromone receptor, the G protein, and Ste5 are all mating-pathway-specific components. In filamentous invasive growth, unknown filamentation-pathway-specific components couple to the Ste20-Ste11-Ste7-Kss1 MAPK cascade. Nutrient limitation signals initiate filamentation () but if or how these couple to the MAPK cascade is unclear.(A) In the model (; ), Fus3 is presumed to be the MAPK for mating; Fus3, but not Kss1, is activated by the pheromone response pathway. Activation of Fus3 stimulates transcription of mating genes, driven by pheromone response elements (PREs) as well as by G1 arrest (data not shown). Phosphorylation of Kss1 by the invasive growth pathway stimulates the transcription of genes driven by filamentation response elements (FREs; ).(B) The model suggests that in the absence of Fus3, Kss1 gains illicit access to the mating pathway and is thereby activated by pheromone stimulation. Mating proceeds, albeit at reduced efficiency. However, filamentation-specific genes (driven by FREs) are now erroneously induced by mating pheromone.
Paper: Specificity of MAP Kinase Signaling in Yeast Differentiation Involves Transient versus Sustained MAPK Activation. Walid Sabbagh, et al. Mol Cell. ;8(3):683-691. PMC3017497, F1
Pathway figure: Specificity of MAP Kinase Signaling in Yeast Differentiation Involves Transient versus Sustained MAPK Activation
